Vwa2 (MGI:MGI:2684334)
GO-CAM causal activity model. Organism: Mus musculus.

Annotated activities:
- Vwa2 has identical protein binding [PMID 14506275]
- Vwa2 acts causally upstream of or within calcium-independent cell-matrix adhesion [PMID 19651211]
Other statements:
- Vwa2 (located in basement membrane (part of collecting duct)) [PMID 19651211]
- Vwa2 (located in basement membrane (part of macula densa)) [PMID 19651211]
- Vwa2 (located in basement membrane (part of renal distal tubule)) [PMID 19651211]
- Vwa2 (located in basement membrane (part of skin)) [PMID 19651211]
- Vwa2 (located in basement membrane (part of ureter)) [PMID 19651211]
- Vwa2 (located in extracellular region (part of embryo mesoderm)) [PMID 19651211]
- Vwa2 (located in extracellular region (part of endometrium epithelium)) [PMID 19651211]
- Vwa2 (located in extracellular region) [PMID 14506275]